Possible Mus musculus genes, matched automatically to the figure's text: Smad7, Cdk4, Myc

Caption: Differential regulation of TGF-β/Smad signaling after acute or chronic liver injuries. (A) After acute liver injury, loss of hepatocytes rapidly induces a wave of cell proliferation. TGF-β plays important roles during liver regeneration. TGF-β inhibits HSC growth by downregulating c-Myc expression by pSmad2C and pSmad3C pathways (left); TGF-β signaling in turn enhances HSC growth and collagen synthesis via the CDK4-dependent pSmad2L/C and pSmad3L/C pathways induced by cytokine (CK) signal (right). However, Smad7 induced by pSmad3L/C signal terminates the fibrogenic phospho-Smad signaling. This negative-feedback mechanism of the fibrogenic TGF-β/CK signal results in a transient collagen synthesis in the activated HSC, which may thus contribute to tissue repair. (B) Several conditions in chronically damaged livers favor human hepatocarcinogenesis, mostly resulting from recurrent cycles of cellular proliferation, inflammation and fibrosis. In MFB and pre-neoplastic hepatoycytes, CK activates JNK, which phosphorylates Smad2L and Smad3L (left). The JNK-mediated Smad3L phosphorylation leads to a hetero-complex of Smad3 with Smad4 in the nucleus where the complex stimulates MFB and pre-neoplastic hepatycyte growth by upregulation of c-Myc transcription. After COOH-tail phophorylation of cytoplasmic pSmad2L by TGF-β signal, pSmad2L/C translocates to the nucleus where it binds to the pSmad3L and Smad4 complex, which then stimulates plasminogen activator inhibitor type I (PAI-1) gene transcription (right). In contrast of Smad7 induction in HSC via pSmad3C pathway, pSmad3L cannot induce Smad7 in MFB and pre-neoplastic hepatoycyte (left). Under a low level of Smad7, the fibrogenic phospho-Smad signaling can constitutively promote ECM deposition by MFB, which may eventually develop into accelerated liver fibro-carcinogenesis.
Paper: TGF-β/Smad signaling during hepatic fibro-carcinogenesis (Review). KATSUNORI YOSHIDA, et al. Int J Oncol. 2014 Oct;45(4):1363-1371. PMC4151811, F1
Pathway figure: TGFB/Smad signaling during hepatic fibro-carcinogenesis (Review)
